4-hydroxybutyric acid
organism not stated, Comparative Toxicogenomics Database, MeSH C111420

Effects on cell and tissue processes:
- [NCS 382 results in decreased positive regulation of response to drug] which results in decreased susceptibility to 4-hydroxybutyric acid (PMID 28119166)
